Tcrd-V1 (MGI:MGI:98615)
GO-CAM causal activity model. Organism: Mus musculus.

Annotated activities:
- Tcrd-V1 has MHC protein binding [author statement supported by traceable reference: PMID 11034374]
- Tcrd-V1 has peptide antigen binding [author statement supported by traceable reference: PMID 11034374]